Immunomodulators: still having a role?
Immunomodulators: still having a role?. Jeffery M Venner, et al. Gastroenterol Rep (Oxf). 2022;10:goac061. PMC9642324, F1

Thiopurine metabolism and proposed mechanisms of action. Green boxes indicate three immunosuppressing effects of thiopurines: TdGTP intercalation into DNA, inhibition of Rac1 and subsequent T-cell activation, and inhibition of de novo DNA synthesis. Red lines indicate inhibition of XO by allopurinol (can be used to shunt the pathway away from 6-TU in patients with high TPMT activity receiving low-dose thiopurines). AZA, azathioprine; 6-MP, 6-mercaptopurine; 6-TG, 6-thioguanine; 6-TU, 6-thiouric acid; 6-TIMP, 6-thioinosine monophosphate; 6-TXMP, 6-thioxanthine monophosphate; 6-TGMP, 6-thioguanine monophosphate; 6-TGDP, 6-thioguanine diphosphate; 6-TGTP, 6-thioguanine triphosphate; TdGTP, deoxy-thioguanosine triphosphate; TdGMP, deoxy-thioguanosine monophosphate; 6-MMP, 6-methylmercaptopurine; Rac1, Ras-related C3 botulinum toxin substrate 1; 6-MMPR, 6-methylmercaptopurine ribonucleotides; TPMT, thiopurine methyltransferase; NUDT15, nucleoside diphosphate-linked moiety X-type motif 15; XO, xanthine oxidase; HGPRT, hypoxanthine-guanine phosphoribosyl transferase; GMPS, guanosine monophosphate synthetase; IMPDH, inosine monophosphate dehydrogenase; GAP, GTPase-activating protein. This figure was adapted from [], and subsequently revised and updated.

Candidate Homo sapiens genes, from OCR of the figure and alias matching: TPMT, NUDT15, GMPS, RAC1
